CNOT1: pathway-derived functional interactions
Reactome functional interaction network. Organism: Homo sapiens.

- CNOT1 acts on [catalysis, same complex, shared input] EIF4A1, EIF4A2, EIF4A3, EIF4B, EIF4E, EIF4G1, PABPC1, PAIP1.
- CNOT1 is acted on by [expression control] CEBPB, FOXA1, FOXA2, TCF7L2.
- CNOT1 is functionally linked, without direction, to [same complex, shared input] BTG2, BTG4, PABPN1L, ZFP36L2.
- CNOT1 is functionally linked, without direction, to [same complex] CNOT10, CNOT11, CNOT2, CNOT3, CNOT4, CNOT6, CNOT6L, CNOT7, CNOT8, CNOT9, TNKS1BP1.